Target: ELAVL1
Organism: Homo sapiens
Identifier: Q15717
Protein name: ELAV-like protein 1

Regulation collected from pathway and interaction resources:
- CDK1 (Cyclin-dependent kinase 1) inhibits (majority of sources) or activates ELAVL1 [HPRD, InnateDB, PhosphoSite, REACH, RLIMS-P, SIGNOR, Sparser, Wang, iPTMnet, phosphoELM; PMID 18593881, 18927508, 18948743, 20798862, 21935886, 22936947, 23837869, 25841271, 26821046, 27303922, 27307117, 27679857, 27932253, 28272405, 29563610, 30154469, 31970930]
- PRKCD (Protein kinase C delta type) activates ELAVL1 [BioGRID, HINT, PhosphoSite, REACH, Reactome, SIGNOR, SPIKE, Sparser, iPTMnet; PMID 20086103, 17392515, 18285462, 21310943, 19528229, 23115237, 23978401, 24492650, 28383062, 34406862, 34863979, 20798862, 23921630, 25841271, 33987205]
- CHEK2 (Serine/threonine-protein kinase Chk2) activates (majority of sources) or inhibits ELAVL1 [InnateDB, Lit-BM-17, PhosphoSite, REACH, RLIMS-P, SIGNOR, SPIKE, Sparser, iPTMnet; PMID 17317627, 19322201, 32929216, 20798862, 21745814, 21930182, 22201738, 22608259, 22936947, 25841271, 26819413, 26821046, 27307117, 30294283]
- MAPK14 (Mitogen-activated protein kinase 14) activates ELAVL1 [PhosphoSite, SIGNOR, iPTMnet; PMID 17317627, 21745814, 21862584, 24865968, 24968827, 19528229]
- PRKCA (Protein kinase C alpha type) acts on ELAVL1 [InnateDB, PhosphoSite, REACH, RLIMS-P, Reactome, Sparser, iPTMnet; PMID 17392515, 25584704, 20843363, 22201738, 23978401, 25841271]
- CDK6 (Cyclin-dependent kinase 6) acts on ELAVL1 [PhosphoSite, Sparser; PMID 22829587, 25088200, 32047552]
- CDK5 (Cyclin-dependent kinase 5) acts on ELAVL1 [PhosphoSite, REACH, RLIMS-P, Sparser, iPTMnet; PMID 22829587, 26821046]
- CHUK (Inhibitor of nuclear factor kappa-B kinase subunit alpha) inhibits ELAVL1 [PhosphoSite, REACH, SIGNOR, Sparser, iPTMnet; PMID 27307117, 23115237]
- MAPKAPK2 (MAP kinase-activated protein kinase 2) activates ELAVL1 [REACH, SIGNOR; PMID 27215284, 20626350]
- CARM1 (Histone-arginine methyltransferase CARM1) acts on ELAVL1 [HPRD, HPRD-phos, dbPTM; PMID 12237300]
- HDAC6 (Protein deacetylase HDAC6) inhibits ELAVL1 [InnateDB, SPIKE; PMID 18644987]
- JAK3 (Tyrosine-protein kinase JAK3) acts on ELAVL1 [HPRD, PhosphoSite, REACH, RLIMS-P, Sparser, iPTMnet; PMID 24106086]
- MAPK15 (Mitogen-activated protein kinase 15) inhibits ELAVL1 [SIGNOR; PMID 26595526]
- Signalling regulators without a cited paper, each acts on ELAVL1: CDK2 [HPRD, PhosphoSite, iPTMnet, phosphoELM]
- Signalling regulators without a cited paper, each activates ELAVL1: PRKAB1 [Wang]
- Signalling regulators without a cited paper, each inhibits ELAVL1: PRKAG2 [KEGG]
- ZFP36 (mRNA decay activator protein ZFP36) induces transcription of ELAVL1 [TRRUST; PMID 15158469]
- hsa-miR-146;hsa-miR-146a targets the mRNA of ELAVL1 [miRTarBase; PMID 23733368, 31425002]
- hsa-miR-1246 targets the mRNA of ELAVL1 [miRTarBase; PMID 31506750]
- hsa-miR-125a targets the mRNA of ELAVL1 [miRTarBase; PMID 19875930]
- hsa-miR-296 targets the mRNA of ELAVL1 [miRTarBase; PMID 26898797]
- hsa-miR-31 targets the mRNA of ELAVL1 [miRecords; PMID 20980827]
- hsa-miR-31* targets the mRNA of ELAVL1 [miRecords; PMID 20980827]
- hsa-miR-519a-3p targets the mRNA of ELAVL1 [miRTarBase; PMID 19088191]
- hsa-miR-519b-3p targets the mRNA of ELAVL1 [miRTarBase; PMID 19088191]
- hsa-miR-519c targets the mRNA of ELAVL1 [miRTarBase; PMID 19088191]
- hsa-miR-9 targets the mRNA of ELAVL1 [miRTarBase; PMID 22310293]
- lincRNA-UFC1 acts on ELAVL1 [ncRDeathDB; PMID 25449213]
- Phosphorylation at Tyr63 by JAK3 [PhosphoSite, REACH; PMID 24106086]
- Phosphorylation at Tyr68 by JAK3 [PhosphoSite, REACH; PMID 24106086]
- Phosphorylation at Ser88 by CHEK2 [PhosphoSite, REACH, RLIMS-P, SIGNOR, Sparser; PMID 21745814, 21930182, 22201738, 22936947, 25841271, 26819413, 26821046, 27307117]; MAPK14 [PhosphoSite]
- Phosphorylation at Ser100 by CHEK2 [PhosphoSite, REACH, RLIMS-P, SIGNOR, Sparser; PMID 21745814, 21930182, 22201738, 22608259, 22936947, 25841271, 26821046, 30294283]
- Phosphorylation at Thr118 by CHEK2 [PhosphoSite, REACH, RLIMS-P, SIGNOR, Sparser; PMID 20798862, 21745814, 21930182, 22201738, 26821046, 27307117]; MAPK14 [PhosphoSite, SIGNOR; PMID 19528229]
- Phosphorylation at Ser158 by PRKCA [PhosphoSite, REACH, RLIMS-P, Reactome, Sparser; PMID 17392515, 20843363, 22201738, 25841271]
- Phosphorylation at Tyr200 by JAK3 [HPRD, PhosphoSite, REACH, RLIMS-P, Sparser; PMID 24106086]
- Phosphorylation at Ser202 by CDK1 [HPRD, PhosphoSite, REACH, RLIMS-P, SIGNOR, Sparser, phosphoELM; PMID 18927508, 18948743, 20798862, 21935886, 22936947, 23837869, 25841271, 26821046, 27303922, 27307117, 27679857, 27932253, 28272405, 29563610, 30154469, 31970930]; CDK5 [PhosphoSite, REACH, RLIMS-P, Sparser; PMID 22829587, 26821046]; CDK6 [PhosphoSite, Sparser; PMID 32047552]; CDK2 [HPRD, PhosphoSite, phosphoELM]
- Methylation at Arg217 by CARM1 [HPRD, dbPTM; PMID 12237300]
- Phosphorylation at Ser221 by PRKCD [PhosphoSite, REACH, Reactome, SIGNOR, Sparser; PMID 20086103, 20798862, 23978401, 25841271]; PRKCA [PhosphoSite, REACH, Reactome, Sparser; PMID 20843363, 22201738, 23978401, 25841271]
- Phosphorylation at Ser304 by CHUK [PhosphoSite, REACH, SIGNOR, Sparser; PMID 27307117, 23115237]
- Phosphorylation at Ser318 by PRKCD [PhosphoSite, REACH, Reactome, SIGNOR, Sparser; PMID 20086103, 20798862, 23921630, 25841271, 33987205]; PRKCA [PhosphoSite, REACH; PMID 20843363]
- Binding partners, no direction known: CTNNB1 [HINT, InnateDB; PMID 17040897, 22544606]; ELAVL1 [HINT, HPRD, Lit-BM-17; PMID 17383427, 17620417, 20219472, 23519412, 25584704, 30418581, 30718402, 15231747, 22365833]; HNRNPD [HINT, InnateDB; PMID 15257295, 17620417, 18188456, 35271311]; TOP1 [HINT, SPIKE; PMID 15848144, 35271311, 17145710]

Intercellular roles and location: intracellular
NetPath pathways: Gastrin